# 4-Glyceollidin
KEGG compound C15510
Also called: 4-Dimethylallylglycinol; 4-Dimethylallyl-(6aS,11aS)-3,6a,9-trihydroxypterocarpan; (6aS,11aS)-3,6a,9-Trihydroxy-4-prenylpterocarpan

## Properties
Formula: C20H20O5
Exact mass: 340.1311
Mol weight: 340.37

## Reactions
4-Glyceollidin + [Reduced NADPH---hemoprotein reductase] + Oxygen <=> (-)-Glyceollin I + [Oxidized NADPH---hemoprotein reductase] + 2 H2O (R07197, EC 1.14.14.135)
Dimethylallyl diphosphate + 3,6,9-Trihydroxypterocarpan <=> Diphosphate + 4-Glyceollidin (R07272, EC 2.5.1.36)
4-Glyceollidin + [Reduced NADPH---hemoprotein reductase] + Oxygen <=> Glyceollin + [Oxidized NADPH---hemoprotein reductase] + 2 H2O (R07357, EC 1.14.14.135)

## Pathways
Isoflavonoid biosynthesis (map00943)
Biosynthesis of secondary metabolites (map01110)

## Classification
Lipids > PK  Polyketides > PK12 Flavonoids > PK1207 Pterocarpans
Phytochemical compounds > Flavonoids > Isoflavonoids > Pterocarpans

## Cross-references
CAS: 77979-21-6
PubChem: 17396502
ChEBI: 50036
KNApSAcK: C00009689
J-GLOBAL: J156.716K
